Pathway: adenosylcobalamin biosynthesis
Organism: Salmonella paratyphi C (strain RKS4594)

Class: Cofactor biosynthesis

Member: Cobalt transport protein CbiN, gene cbiN (SPC_1693), UniProt C0Q1Q4
  Location: Cell inner membrane; Multi-pass membrane protein
  Function: Part of the energy-coupling factor (ECF) transporter complex CbiMNOQ involved in cobalt import.
  Evidence for the pathway: by sequence model

Sub-pathway: precorrin-2 from uroporphyrinogen III
Step 1 of 1: Siroheme synthase, gene cysG (SPC_3547), UniProt C0Q0F3, EC 2.1.1.107, 1.3.1.76, 4.99.1.4
  uroporphyrinogen III + 2 S-adenosyl-L-methionine = precorrin-2 + 2 S-adenosyl-L-homocysteine + H(+) [RHEA:32459]
  precorrin-2 + NAD(+) = sirohydrochlorin + NADH + 2 H(+) [RHEA:15613]
  siroheme + 2 H(+) = sirohydrochlorin + Fe(2+) [RHEA:24360]
  Function: Multifunctional enzyme that catalyzes the SAM-dependent methylations of uroporphyrinogen III at position C-2 and C-7 to form precorrin-2 via precorrin-1. Then it catalyzes the NAD-dependent ring dehydrogenation of precorrin-2 to yield sirohydrochlorin. Finally, it catalyzes the ferrochelation of sirohydrochlorin to yield siroheme.
  Evidence for the pathway: by sequence model

Sub-pathway: sirohydrochlorin from precorrin-2
Step 1 of 1: Siroheme synthase, gene cysG (SPC_3547), UniProt C0Q0F3, EC 2.1.1.107, 1.3.1.76, 4.99.1.4
  uroporphyrinogen III + 2 S-adenosyl-L-methionine = precorrin-2 + 2 S-adenosyl-L-homocysteine + H(+) [RHEA:32459]
  precorrin-2 + NAD(+) = sirohydrochlorin + NADH + 2 H(+) [RHEA:15613]
  siroheme + 2 H(+) = sirohydrochlorin + Fe(2+) [RHEA:24360]
  Function: Multifunctional enzyme that catalyzes the SAM-dependent methylations of uroporphyrinogen III at position C-2 and C-7 to form precorrin-2 via precorrin-1. Then it catalyzes the NAD-dependent ring dehydrogenation of precorrin-2 to yield sirohydrochlorin. Finally, it catalyzes the ferrochelation of sirohydrochlorin to yield siroheme.
  Evidence for the pathway: by sequence model

Sub-pathway: cob(II)yrinate a,c-diamide from sirohydrochlorin (anaerobic route)
Step 6 of 10: Cobalt-precorrin-5B C(1)-methyltransferase, gene cbiD (SPC_1683), UniProt C0Q1P4, EC 2.1.1.195
  Co-precorrin-5B + S-adenosyl-L-methionine = Co-precorrin-6A + S-adenosyl-L-homocysteine [RHEA:26285]
  Evidence for the pathway: by sequence model

Sub-pathway: adenosylcobalamin from cob(II)yrinate a,c-diamide
Step 7 of 7: Adenosylcobinamide-GDP ribazoletransferase, gene cobS (SPC_1698), UniProt C0Q1Q9, EC 2.7.8.26
  alpha-ribazole + adenosylcob(III)inamide-GDP = adenosylcob(III)alamin + GMP + H(+) [RHEA:16049]
  alpha-ribazole 5'-phosphate + adenosylcob(III)inamide-GDP = adenosylcob(III)alamin 5'-phosphate + GMP + H(+) [RHEA:23560]
  Cofactors: Mg(2+)
  Location: Cell inner membrane; Multi-pass membrane protein
  Evidence for the pathway: by sequence model
